Reaction: NAD+ + 4-Sulfobenzyl alcohol <-> NADH + H+ + 4-Sulfobenzaldehyde (SABIO-RK)
Pathways: Benzoate degradation; Degradation of aromatic compounds; Microbial metabolism in diverse environments; Toluene degradation
KEGG Reaction: R05271